OptFlux repository model iAbaylyiV4: L-arginine degradation VI (arginase 2 pathway)
Organism: Acinetobacter baylyi ADP1
2 reactions and 2 genes.
The model file names no subsystems; reactions are grouped by the subsystem or pathway that their identifiers have in BiGG, VMH, KEGG or MetaCyc, so a group may be only a fragment of its pathway.

1. l-glutamate 5-semialdehyde dehydratase
   l-glutamate gamma-semialdehyde → l-delta1-pyrroline-5-carboxylate + h2o  (cytosol)
   Genes: SPONT

2. pyrroline-5-carboxylate reductase
   l-delta1-pyrroline-5-carboxylate + nadph → l-proline + nadp  (cytosol)
   Genes: proC